DEGs related to the starch and sucrose metabolism pathway during the release of seed dormancy in Smilax glabra
Metabolomic and transcriptomic analyses reveal the mechanisms underlying Smilax glabra seed dormancy release. Haidi Wang, et al. Front Genet. 2026 May 01;17(NA). PMC13175537, F12

DEGs related to the starch and sucrose metabolism pathway during the release of seed dormancy in Smilax glabra. Gene expression levels are represented by a gradient color scale (log10 fold change) across three time points (D0, D270, and D300 of stratification in Smilax glabra seeds). The color spectrum ranges from high expression (red) to low expression (blue)

Text mining of the figure suggests these Homo sapiens genes: FRK, GPI, UGP2
